Type: protein
Organism: Homo sapiens

Targets:
- [this protein] down-regulates Angiogenesis (phenotype) (indirect). PMID 17326328
- [this protein] up-regulates NGF by binding. PMID 10708953

Regulator: THBS1
Identifier: P07996
Protein name: Thrombospondin-1